Candidate Homo sapiens genes, from OCR of the figure and alias matching: MAPK3, IPO7, MAPK1, CSNK2B, CSNK2A2, CSNK2A1, MAP2K2, MAP2K1

Caption: CK2 regulates ERK nuclear import. In the absence of growth-promoting signals, ERK mainly resides in the cytoplasm associated with MEK and other anchoring proteins. Growth signals stimulate the RAS-RAF-MEK pathway, leading to the phosphorylation of the ERK activation loop and its dissociation from the anchoring proteins. This allows CK2 to phosphorylate the ERK NTS, which provides a binding site for Imp7. The ERK-Imp7 complex is imported into the nucleus, where ERK targets its nuclear substrates, including transcriptional regulatory proteins.
Paper: Casein Kinase 2 Sends Extracellular Signal-Regulated Kinase Nuclear  . Alan J. Whitmarsh. Mol Cell Biol. 2011 Sep;31(17):3512-3514. PMC3165549, Fig. 1
Pathway figure: CK2 regulates ERK nuclear import
